UMP biosynthesis via salvage pathway in Lachnoclostridium phytofermentans (strain ATCC 700394 / DSM 18823 / ISDg) (Clostridium phytofermentans)

Class: Pyrimidine metabolism

Sub-pathway: UMP from uracil
Step 1 of 1: Uracil phosphoribosyltransferase, gene upp (Cphy_0557), UniProt A9KIB0, EC 2.4.2.9
  UMP + diphosphate = 5-phospho-alpha-D-ribose 1-diphosphate + uracil [RHEA:13017]
  Cofactors: Mg(2+)
  Regulation: Allosterically activated by GTP.
  Evidence for the pathway: by sequence model
